EC 2.3.1.179: beta-ketoacyl-[acyl-carrier-protein] synthase II (BRENDA) (part 1 of 2)
Reaction: a (Z)-hexadec-11-enoyl-[acyl-carrier protein] + a malonyl-[acyl-carrier protein] = a (Z)-3-oxooctadec-13-enoyl-[acyl-carrier protein] + CO2 + an [acyl-carrier protein]
Class: Transferases > Acyltransferases > Transferring groups other than aminoacyl groups
Synonyms: 3-ketoacyl acyl synthase II, 3-ketoacyl-ACP synthase, 3-ketoacyl-ACP synthase 2, 3-ketoacyl-ACP synthase II, 3-oxoacyl-ACP synthase II, beta-ketoacyl ACP-synthase II, beta-ketoacyl acyl carrier protein synthase II, beta-ketoacyl acyl-carrier protein synthase II, beta-ketoacyl synthase II, beta-ketoacyl-(acyl-carrier-protein) synthase II, beta-ketoacyl-ACP synthase FabF3, beta-ketoacyl-ACP synthase II, beta-ketoacyl-acyl carrier protein synthase I/II, beta-ketoacyl-acyl carrier protein synthase II, beta-ketoacyl-acyl carrier protein synthases II, beta-ketoacyl-acyl carrier protein synthetase II, beta-ketoacyl-acyl-carrier protein synthase II, beta-ketoacyl-acyl-carrier-protein synthase II, beta-ketoacyl-[ACP] synthase II, beta-ketoacyl-[ACP] synthase-II, beta-ketoacyl-[acyl carrier protein (ACP)] synthase II, beta-ketoacyl-[acyl-carrier protein (ACP)] synthase II, beta-ketoacyl-[acyl-carrier-protein] synthase II, FabB/F, FabF, FabF elongation condensing enzyme, FabF of type II fatty acid biosynthesis, FabF1, FASII, fatty acid synthesis type II, KAS II, KAS-II, KAS2, KasB, KASII
BRENDA pathways: cis-vaccenate biosynthesis; palmitate biosynthesis
KEGG pathways: Fatty acid biosynthesis
MetaCyc pathways: (5Z)-dodecenoate biosynthesis I; (5Z)-dodecenoate biosynthesis II; 8-amino-7-oxononanoate biosynthesis I; anteiso-branched-chain fatty acid biosynthesis; cis-vaccenate biosynthesis; even iso-branched-chain fatty acid biosynthesis; fatty acid biosynthesis initiation (mitochondria); fatty acid elongation -- saturated; gondoate biosynthesis (anaerobic); mycolate biosynthesis; octanoyl-[acyl-carrier protein] biosynthesis (mitochondria, yeast); odd iso-branched-chain fatty acid biosynthesis; oleate biosynthesis IV (anaerobic); palmitate biosynthesis II (type II fatty acid synthase); palmitate biosynthesis III; palmitoleate biosynthesis I (from (5Z)-dodec-5-enoate); petroselinate biosynthesis; stearate biosynthesis II (bacteria and plants); stearate biosynthesis IV; streptorubin B biosynthesis; superpathway of fatty acid biosynthesis initiation

Garwin, J.L.; Klages, A.L.; Cronan, J.E. Structural, enzymatic, and genetic studies of beta-ketoacyl-acyl carrier protein synthases I and II of Escherichia coli (1980), J. Biol. Chem., 255, 11949-11956.
Organisms: Escherichia coli
Protein: fabF (P0AAI5)
Natural substrates and products: proposed role of the enzyme in the modulation of fatty acid synthesis by temperature
Substrates and products: dodec-5-enoyl-[acyl-carrier protein] + malonyl-[acyl-carrier protein] -> ? + CO2 + [acyl-carrier protein]; palmitoleoyl-[acyl-carrier protein] + malonyl-[acyl-carrier protein] -> cis-vaccenoyl-[acyl-carrier protein] + CO2 + [acyl-carrier protein]; tetradec-7-enoyl-[acyl-carrier protein] + malonyl-[acyl-carrier protein] -> ? + CO2 + [acyl-carrier protein]; tetradecanoyl-[acyl-carrier protein] + malonyl-[acyl-carrier protein] -> ? + CO2 + [acyl-carrier protein]
KM: 0.024 mM for dodec-5-enoyl-[acyl-carrier protein] (37°C); 0.024 mM for dodec-5-enoyl-[acyl-carrier protein] (27°C); 0.043 mM for tetradec-7-enoyl-[acyl-carrier protein] (27°C); 0.047 mM for tetradecanoyl-[acyl-carrier protein] (27°C); 0.06 mM for tetradec-7-enoyl-[acyl-carrier protein] (37°C); 0.068 mM for tetradecanoyl-[acyl-carrier protein] (37°C); 0.097 mM for palmitoleoyl-[acyl-carrier protein] (27°C); 0.216 mM for palmitoleoyl-[acyl-carrier protein] (37°C)
Subunits: dimer (2 * 44000-45000, SDS-PAGE)
Molecular weight: 85000 Da (equilibrium sedimentation)
Names used: beta-ketoacyl-acyl carrier protein synthases II

D'Agnolo, G.; Rosenfeld, I.S.; Vagelos, P.R. Multiple forms of beta-ketoacyl-acyl carrier protein synthetase in Escherichia coli (1975), J. Biol. Chem., 250, 5289-5294.
Organisms: Escherichia coli
Protein: fabF (P0AAI5)
Substrates and products: acetyl-[acyl-carrier protein] + malonyl-[acyl-carrier protein] -> acetoacetyl-[acyl-carrier protein] + CO2 + [acyl-carrier protein]; cis-3-decenoyl-[acyl-carrier protein] + malonyl-[acyl-carrier protein] -> ? + CO2 + [acyl-carrier protein]; palmitoleoyl-[acyl-carrier protein] + malonyl-[acyl-carrier protein] -> cis-vaccenoyl-[acyl-carrier protein] + CO2 + [acyl-carrier protein]
Inhibitors (-): iodoacetamide (prior incubation of the enzymes with fatty acyl thioesters prevents inhibition)
KM: 0.014 mM for acetyl-[acyl-carrier protein] (pH 7.2); 0.017 mM for cis-3-decenoyl-[acyl-carrier protein] (pH 7.2); 0.04 mM for palmitoleoyl-[acyl-carrier protein] (pH 7.2)
Specific activity: 7.5 µmol/min/mg
Molecular weight: 76000 Da (gel filtration)
pH optimum: 5.5-6.1
Thermal stability: 43 °C (t1/2: 81 min)
Names used: beta-ketoacyl-ACP synthase II; beta-ketoacyl-acyl carrier protein synthetase II; FabF; KAS II; KASII

MacKintosh, R.W.; Hardie, D.G.; Slabas, A.R. beta-Ketoacyl-acyl-carrier protein synthase from developing seeds of oilseed rape (Brassica napus) (1989), Biochem. Soc. Trans., 17, 686-687.
Organisms: Brassica napus
Source tissue: seed (activity rises rapidly by approximately 30 days after flowering and reaches a peak of activity at between 44 and 52 days after flowering)
Molecular weight: 87800 Da (gel filtration)
Names used: beta-ketoacyl-ACP synthase II

Shimakata, T.; Stumpf, P.L. Isolation and function of spinach leaf beta-ketoacyl-[acyl-carrier-protein] synthases (1982), Proc. Natl. Acad. Sci. USA, 79, 5808-5812.
Organisms: Spinacia oleracea
Natural substrates and products: the enzyme plays a key role in synthesis of C18 fatty acids
Substrates and products: decanoyl-[acyl-carrier protein] + malonyl-[acyl-carrier protein] -> ? + CO2 + [acyl-carrier protein]; malonyl-CoA + palmitoyl-[acyl-carrier protein] -> ?; enzyme is inactive with stearoyl-[acyl-carrier-protein]; myristoyl-[acyl-carrier protein] + malonyl-[acyl-carrier protein] -> ? + CO2 + [acyl-carrier protein]; palmitoyl-[acyl-carrier protein] + malonyl-[acyl-carrier protein] -> ? + CO2 + [acyl-carrier protein]
Inhibitors (-): arsenite (1 mM, 42% inhibition); cerulenin (0.05 mM, 50% inhibition); NEM (5 mM, complete inhibition); PCMB (1 mM, complete inhibition)
KM: 0.0036 mM for palmitoyl-[acyl-carrier protein]; 0.0055 mM for malonyl-CoA; 0.0133 mM for decanoyl-[acyl-carrier protein]; 0.0139 mM for myristoyl-[acyl-carrier protein]
Specific activity: 0.023 µmol/min/mg
Source tissue: leaf
Molecular weight: 56000 Da (gel filtration)
pH optimum: 8.1-8.5
Names used: beta-ketoacyl-ACP synthase II; beta-ketoacyl-[acyl-carrier-protein] synthase II

Domergue, F.; Post-Beittenmiller, D. Biochemical characterization of 3-ketoacyl-acyl carrier protein synthase II from leek epidermis (2000), Biochem. Soc. Trans., 28, 610-613.
Organisms: Allium ampeloprasum
Inhibitors (-): cerulenin (0.1 mM, 50% inhibition)
Source tissue: leaf (sheath, lamina epidermis and underlying parenchyma)
Names used: 3-ketoacyl acyl synthase II; KAS II

Moche, M.; Dehesh, K.; Edwards, P.; Lindqvist, Y. The crystal structure of beta-ketoacyl-acyl carrier protein synthase II from Synechocystis sp. at 1.54.ANG. resolution and its relationship to other condensing enzymes (2001), J. Mol. Biol., 305, 491-503.
Organisms: Synechocystis sp.
Protein: fabF (P73283) (PCC 6803)
Crystal structure: rod-shaped crystals of the purified enzyme are grown in two weeks by the hanging-drop vapor-diffusion method, 1.54 A resolution, space group P3(1)21, cells dimensions: a = b = 100.8 A, c = 74.7 A
Cloning: expression in Escherichia coli

Price, A.C.; Rock, C.O.; White, S.W. The 1.3-Angstrom-resolution crystal structure of beta-ketoacyl-acyl carrier protein synthase II from Streptococcus pneumoniae (2003), J. Bacteriol., 185, 4136-4143.
Organisms: Streptococcus pneumoniae
Crystal structure: hanging drop vapor diffusion method. 1.3 A resolution crystal structure

McGuire, K.A.; McGuire, J.N.; Von Wettstein-Knowles, P. Acyl carrier protein (ACP) inhibition and other differences between beta-ketoacyl synthase (KAS) I and II (2000), Biochem. Soc. Trans., 28, 607-610.
Organisms: Escherichia coli
Protein: fabF (P0AAI5)
Natural substrates and products: the enzyme carries out the elongation step in fatty acid synthesis
Inhibitors (-): Acyl carrier protein (0.0017 mM, 50% inhibition of myristic acid transfer from myristoyl-[acyl-carrier protein] to wild-type enzyme)
Molecular weight: 84000 Da (nondenaturing PAGE)
Names used: beta-ketoacyl synthase II; KAS II

Huang, W.; Jia, J.; Edwards, P.; Dehesh, K.; Schneider, G.; Lindqvist, Y. Crystal structure of beta-ketoacyl-acyl carrier protein synthase II from E.coli reveals the molecular architecture of condensing enzymes (1998), EMBO J., 17, 1183-1191.
Organisms: Escherichia coli
Protein: fabF (P0AAI5)
Subunits: dimer
Crystal structure: hanging drop vapour diffusion method at room temperature, using 27% PEG 8000 as precipitant and buffered at pH 7.5 with 0.1 M HEPES. Crystal structure is determined with the multiple isomorphous replacement method and refined at 2.4 A resolution, space group P3(1)21
Cloning: determined with the multiple isomorphous replacement method and refined at 2.4 A resolution. Hanging drop vapor diffusion method at room temperature, using 27% PEG 8000 as precipitant, buffered at pH 7.5 with 0.1 M HEPES. The crystals grow to a size of 0.5 * 0.3 * 0.2 mm3 within 3 days. The lifetime of these crystals is very limited, they will dissolve within 10 days of their appearance. Addition of 0.1% mercaptoethanol to the reservoir solution significantly increases the life time of the crystals. Space group: P3(1)21 with cell dimensions a = 76.4 A, c = 146.8 A, gamma = 120°
Names used: beta-ketoacyl-acyl carrier protein synthase II

Jackowski, S.; Rock, C.O. Altered molecular form of acyl carrier protein associated with beta-ketoacyl-acyl carrier protein synthase II (fabF) mutants (1987), J. Bacteriol., 169, 1469-1473.
Organisms: Escherichia coli
Natural substrates and products: altered molecular form of acyl carrier protein associated with beta-ketoacyl-acyl carrier protein synthase II (fabF) mutants. F-ACP is a modification of ACP that is detected when beta-ketoacyl-ACP synthase II activity is impaired
Names used: beta-ketoacyl-acyl carrier protein synthase II

Magnuson, K.; Carey, M.R.; Cronan, J.E. The putative fabJ gene of Escherichia coli fatty acid synthesis is the fabF gene (1995), J. bacteriol., 177, 3593-3595.
Organisms: Escherichia coli
Protein: fabF (P0AAI5) (enzyme is encoded by the fabJ gene)

Garwin, J.L.; Klages, A.L.; Cronan, J.E., Jr. beta-Ketoacyl-acyl carrier protein synthase II of Escherichia coli. Evidence for function in the thermal regulation of fatty acid synthesis (1980), J. Biol. Chem., 255, 3263-3265.
Organisms: Escherichia coli
Protein: fabF (P0AAI5)
Natural substrates and products: beta-ketoacyl-acyl carrier protein synthase II is centrally involved in the temperature regulation of the fatty acid composition of the membrane phospholipid of Escherichia coli. The genetic locus of the Cvc lesion is designated fabF
Names used: beta-ketoacyl-acyl carrier protein synthase II

Martz, F.; Kiviniemi, S.; Palva, T.E.; Sutinen, M.L. Contribution of omega-3 fatty acid desaturase and 3-ketoacyl-ACP synthase II (KASII) genes in the modulation of glycerolipid fatty acid composition during cold acclimation in birch leaves (2006), J. Exp. Bot., 57, 897-909.
Organisms: Betula pendula
Protein: Northern ecotype
Natural substrates and products: the enzyme is involved in elongation of palmitoyl-[acyl-carrier-protein] to stearoyl-[acyl-carrier-protein]
Source tissue: leaf (shortening of the photoperiod does not significantly affect the expression of the enzyme. Low positive temperatures stimulate the gene expression after 1 week of treatment)
Names used: 3-ketoacyl-ACP synthase II

Zhang, Y.; Hurlbert, J.; White, S.W.; Rock, C.O. Roles of the active site water, histidine 303, and phenylalanine 396 in the catalytic mechanism of the elongation condensing enzyme of Streptococcus pneumoniae (2006), J. Biol. Chem., 281, 17390-17399.
Organisms: Streptococcus pneumoniae
Reaction and mechanism: a (Z)-hexadec-9-enoyl-[acyl-carrier protein] + a malonyl-[acyl-carrier protein] = a (Z)-3-oxooctadec-11-enoyl-[acyl-carrier protein] + CO2 + an [acyl-carrier protein] (elongation condensing enzyme, catalytic mechanism involving Cys134, His337, and His303, forming the catalytic triad, as well as Phe396, and a water molecule bound to the active site, analysis of residues involved in the different reaction steps, overview)
Natural substrates and products: myristoyl-[acyl-carrier protein] + malonyl-[acyl-carrier protein] -> ? + CO2 + [acyl-carrier protein]
Substrates and products: analysis of interaction between FabF and the acyl-carrier protein
Variants: C164A (site-directed mutagenesis, inactive mutant); C164A/H337A (site-directed mutagenesis, inactive mutant); C164A/K332A (site-directed mutagenesis, inactive mutant); E346A (site-directed mutagenesis, the mutant shows similar activity compared to the wild-type enzyme); E396A (site-directed mutagenesis, the mutant shows no condensation activity but retains about 50% of wild-type transacylation activity with acyl-ACP and ACP, and 40% of wild-type decarboxylation activity); H303A (site-directed mutagenesis, the mutant shows 74% reduced condensation activity, 40% reduced transacylation activity, and 5fold increased decarboxylation activity, compared to the wild-type enzyme); H337A (site-directed mutagenesis, inactive mutant); K332A (site-directed mutagenesis, the mutant shows no condensation activity but retains about 30% of wild-type transacylation activity with acyl-ACP and ACP, and 10% of wild-type decarboxylation activity)
pH optimum: 6.8-7 (assay at)
Temperature optimum: 37 °C (assay at)
Crystal structure: purified recombinant mutant H303A from 20% polyethylene glycol 3350, 0.2 M potassium acetate, X-ray diffraction structure determination and analysis
Cloning: expression of wild-type and mutant His-tagged FabF in Escherichia coli strain BL21(DE3)
Purification: recombinant wild-type and mutant His-tagged FabF from Escherichia coli strain BL21(DE3) by nickel affinity chromatography
Names used: beta-ketoacyl-ACP synthase II; FabF

Wang, J.; Soisson, S.M.; Young, K.; Shoop, W.; Kodali, S.; Galgoci, A.; Painter, R.; Parthasarathy, G.; Tang, Y.S.; Cummings, R.; Ha, S.; Dorso, K.; Motyl, M.; Jayasuriya, H.; Ondeyka, J.; Herath, K.; Zhang, C.; Hernandez, L.; Allocco, J.; Basilio, A.; Tormo, J.R.; Genilloud, O.; Vicente, F.; Pelaez, F. Platensimycin is a selective FabF inhibitor with potent antibiotic properties (2006), Nature, 441, 358-361.
Organisms: Escherichia coli, Staphylococcus aureus
Protein: fabF (P0AAI5) [Escherichia coli]
Inhibitors (-): cerulenin (binding structure with mutant C163Q) [Escherichia coli]; dihydroplatensimycin (IC50: 97 nM) [Escherichia coli]; platensimycin (from Streptomyces platensis, IC50: 160 nM, anti-bacterial effect is exerted through the selective targeting of beta-ketoacyl-[acyl-carrier-protein] synthase I/II, FabF/B, in the synthetic pathway of fatty acids, platensimycin interacts specifically with the acyl-enzyme intermediate of the target protein, a specific conformational change that occurs on acylation must take place before the inhibitor can bind, overview, platensimycin shows no cross-resistance to other key antibiotic-resistant strains, binding structure with mutant C163Q) [Escherichia coli]; platensimycin (from Streptomyces platensis, IC50: 48 nM, anti-bacterial effect is exerted through the selective targeting of beta-ketoacyl-[acyl-carrier-protein] synthase I/II, FabF/B, in the synthetic pathway of fatty acids, platensimycin interacts specifically with the acyl-enzyme intermediate of the target protein, a specific conformational change that occurs on acylation must take place before the inhibitor can bind, overview, platensimycin shows no cross-resistance to other key antibiotic-resistant strains) [Staphylococcus aureus]; thiolactomycin (binding structure with mutant C163Q, IC50: 1.1 mM) [Escherichia coli]
IC50: 0.000048 mM for platensimycin (from Streptomyces platensis, IC50: 48 nM, anti-bacterial effect is exerted through the selective targeting of beta-ketoacyl-[acyl-carrier-protein] synthase I/II, FabF/B, in the synthetic pathway of fatty acids, platensimycin interacts specifically with th) [Staphylococcus aureus]; 0.000097 mM for dihydroplatensimycin (IC50: 97 nM) [Escherichia coli]; 0.00016 mM for platensimycin (from Streptomyces platensis, IC50: 160 nM, anti-bacterial effect is exerted through the selective targeting of beta-ketoacyl-[acyl-carrier-protein] synthase I/II, FabF/B, in the synthetic pathway of fatty acids, platensimycin interacts specifically with t) [Escherichia coli]; 1.1 mM for thiolactomycin (binding structure with mutant C163Q, IC50: 1.1 mM) [Escherichia coli]
Variants: C163Q (site-directed mutagenesis, interaction with platensimycin compared to the interaction with the wild-type enzyme) [Escherichia coli]
Crystal structure: crystal structure determination and analysis at 2.6 A resolution [Escherichia coli]
Application: drug development (the enzyme is a target for antibacterial drugs) [Staphylococcus aureus, Escherichia coli]
Names used: FabF [Staphylococcus aureus, Escherichia coli]

Pidkowich, M.S.; Nguyen, H.T.; Heilmann, I.; Ischebeck, T.; Shanklin, J. Modulating seed beta-ketoacyl-acyl carrier protein synthase II level converts the composition of a temperate seed oil to that of a palm-like tropical oil (2007), Proc. Natl. Acad. Sci. USA, 104, 4742-4747.
Organisms: Arabidopsis sp., Arabidopsis thaliana
Natural substrates and products: KASII elongates 16:0-acyl carrier protein to 18:0-acyl carrier protein in the plastid, where it competes with three other enzymes at the first major branch point in fatty acid biosynthesis [Arabidopsis thaliana]
Localisation: chloroplast [Arabidopsis thaliana]
Source tissue: seed [Arabidopsis thaliana]; seed (modulation of Arabidopsis KASII levels is sufficient to convert its temperate oilseed composition to that of a palm-like tropical oil) [Arabidopsis sp.]
Variants: construction of KASII knockout mutants by T-DNA disruption, knockout alleles fab1-1 and fab1-2, strong seed-specific hairpin-RNAi reductions in FAB1 expression resulted in abortion of about 1/4 of the embryos in an apparent phenocopy of fab1-2 homozygosity, in less severe FAB1 hairpin-RNAi individuals, embryos developed normally and exhibited a 1:2:1 segregation ratio for palmitate accumulation, thus, early embryo development appears sensitive to elevated 16:0, whereas at later stages, up to 53% of 16:0, i.e. a 7-fold increase over wild-type levels, is tolerated, Fab1-1 mutant plants show about 60% of wild-type enzyme activity and about 17% palm-like oil accumulation compared to the wild-type plants, phenotypes, overview [Arabidopsis thaliana]
Cloning: gene FAB1 [Arabidopsis thaliana]
Application: biotechnology (modulating KASII activity is sufficient to convert the composition of a temperate seed oil into that of a palm-like tropical oil, overview) [Arabidopsis thaliana]
Names used: beta-ketoacyl-acyl carrier protein synthase II [Arabidopsis thaliana]; beta-ketoacyl-acyl-carrier protein synthase II [Arabidopsis sp.]; KASII [Arabidopsis thaliana, Arabidopsis sp.]

Wang, J.; Kodali, S.; Lee, S.H.; Galgoci, A.; Painter, R.; Dorso, K.; Racine, F.; Motyl, M.; Hernandez, L.; Tinney, E.; Colletti, S.L.; Herath, K.; Cummings, R.; Salazar, O.; Gonzalez, I.; Basilio, A.; Vicente, F.; Genilloud, O.; Pelaez, F.; Jayasuriya, H.; Young, K.; Cully, D.F.; Singh, S.B. Discovery of platencin, a dual FabF and FabH inhibitor with in vivo antibiotic properties (2007), Proc. Natl. Acad. Sci. USA, 104, 7612-7616.
Organisms: Staphylococcus aureus
Protein: methicillin-resistant and vancomycin-resistant strains
Substrates and products: FabF produces C14 long-chain beta-ketoacyl-ACP
Inhibitors (-): in vivo inhibition assays; platencin (exhibits a broad-spectrum Gram-positive antibacterial activity through inhibition of fatty acid biosynthesis, targets the two essential proteins, beta-ketoacyl-[acyl carrier protein] synthase II and III, i.e. FabF and FabH, FabF IC50: 113 nM, overview); platensimycin (from a strain of Streptomyces platensis MA7339, specifically targets FabF, IC50: 290 nM, exhibits Gram-positive antibacterial activity)
IC50: IC50 for platencin is 0.00195 ng/ml, IC50 for platensimycin is 0.00013 ng/ml; 0.000113 mM for platencin (exhibits a broad-spectrum Gram-positive antibacterial activity through inhibition of fatty acid biosynthesis, targets the two essential proteins, beta-ketoacyl-[acyl carrier protein] synthase II and III, i.e. FabF and FabH, FabF IC50: 113 nM, overview); 0.00029 mM for platensimycin (from a strain of Streptomyces platensis MA7339, specifically targets FabF, IC50: 290 nM, exhibits Gram-positive antibacterial activity)
Specific activity: development of an elongation assay with FabF and FabH, EC 2.3.1.41
pH optimum: 7 (assay at)
Temperature optimum: 30 °C (assay at)
Application: drug development (the enzyme is a target for antibacterial drugs)
Names used: beta-ketoacyl-[acyl carrier protein (ACP)] synthase II; beta-ketoacyl-[acyl-carrier protein (ACP)] synthase II; FabF

Parthasarathy, G.; Cummings, R.; Becker, J.W.; Soisson, S.M. Surface-entropy reduction approaches to manipulate crystal forms of beta-ketoacyl acyl carrier protein synthase II from Streptococcus pneumoniae (2008), Acta Crystallogr. Sect. D, D64, 141-148.
Organisms: Streptococcus pneumoniae
Protein: fabF (Q9FBC2)
Crystal structure: hanging-drop vapour-diffusion method
Cloning: construction of plasmids pXspFabF(M1) and pXspFabF(M2). The resulting plasmids are transformed into Escherichia coli XL1-Blue competent cells. Subsequently, pXSpFabF(M1) and pXspFabF(M2) isolated from Escherichia coli XL1-Blue cells are transformed into the expression strain Escherichia coli BL21 (DE3)
Names used: beta-ketoacyl acyl-carrier protein synthase II; FabF

Morgan-Kiss, R.M.; Cronan, J.E. The Lactococcus lactis FabF fatty acid synthetic enzyme can functionally replace both the FabB and FabF proteins of Escherichia coli and the FabH protein of Lactococcus lactis (2008), Arch. Microbiol., 190, 427-437.
Organisms: Lactococcus lactis
Protein: subspecies lactis IL1403
Cloning: Lactococcus lactis FabF can functionally replace both the FabB (EC 2.3.1.41) and FabF (2.3.1.179) proteins of Escherichia coli and the FabH protein of Lactococcus lactis
Names used: FabF

Parthasarathy, G.; Cummings, R.; Becker, J.W.; Soisson, S.M. Surface-entropy reduction approaches to manipulate crystal forms of beta-ketoacyl acyl carrier protein synthase II from Streptococcus pneumoniae (2008), Acta Crystallogr. Sect. D, 64, 141-148.
Organisms: Streptococcus pneumoniae
Protein: fabF (Q9FBC2) (gene fabF)
Variants: E383A (crystal structure determination and comparison to the wild-type enzyme, the mutation E383A appears to play a key role in disfavouring the less desirable triclinic crystal form and in generating a new surface for a packing interaction that stabilizes the new crystal form)
Crystal structure: purified recombinant wild-type and mutant E383A enzymes, hanging-drop vapour-diffusion method at room temperature, 0.001 ml of protein solution, containing 10 mg/mlprotein in 20 mM Tris-HCl, pH 8.0, 50 mM NaCl, and 10% glycerol, is mixed with 0.001 ml of precipitating solution, containing 0.2 M sodium acetate, 0.1 M Tris-HCl, pH 8.5, and 30% PEG 4000, formation of different crystal forms, X-ray diffraction structure determinations and analysis at 1.3-2.1 A resolution
Cloning: gene fabF, subcloning in Escherichia coli strain XL1-Blue, expression in Escherichia coli strain BL21(DE3)
Names used: FabF

Zhu, L.; Cheng, J.; Luo, B.; Feng, S.; Lin, J.; Wang, S.; Cronan, J.E.; Wang, H. Functions of the Clostridium acetobutylicium FabF and FabZ proteins in unsaturated fatty acid biosynthesis (2009), BMC Microbiol., 9, 119.
Organisms: Clostridium acetobutylicum
Protein: gene fabF homologues designated as CAC3573, CAC2008 and CAA0093
Natural substrates and products: FabF1 is able to catalyze all of the elongation reactions required in the synthesis of saturated fatty acids. The single 3-ketoacyl-[acyl-carrier-protein] synthase FabF of this bacterium performs the elongation functions required in both branches of the fatty acid synthetic pathway. The enzyme can both elongate palmitoleoyl-[acyl-carrier-protein] to cis-vaccenoyl-[acyl-carrier-protein] and elongate the cis double bond containing the product of FabA
Substrates and products: of the enzymes encoded by fabF homologues designated as CAC3573, CAC2008 and CAA0093, only the first of these genes, fabF1, functions in fatty acid synthesis and can functionally replace Escherichia coli FabF in vivo, overview
Variants: expression of Clostridium acetobutylicium FabF1 restores thermal control of fatty acid composition to an Escherichia coli FabF null mutant strain. FabF1 expression leads a modest conversion of cis-3-decenoyl-[acyl-carrier-protein] to trans-2-cis-5-dodecadienoyl-[acyl carrier-protein]. An Escherichia coli fabF- strain in which Clostridium acetobutylicium FabF1 is expressed from the lac promoter of a low copy number vector closely mimicks the changes in fatty acid composition seen in wild type Escherichia coli strains upon changes in growth temperature. Expression of Clostridium acetobutylicium FabF1 restores cis-vaccenate synthesis at all temperatures, but is much more effective at 30°C than at 37°C or 42°C
Cloning: gene fabF1, expression in Escherichia coli strain BL21(DE3), and in strain K1060, a strain that carries an unconditional fabB allele, and in Escherichia coli strain CY242, which carries the same fabB(Ts) allele as strain CY244, but fabF1 fails to complement growth of the temperature sensitive fabB mutant strain CY242 at 42°C
Names used: 3-ketoacyl-ACP synthase; FabF1

Hakozaki, H.; Park, J.I.; Endo, M.; Takada, Y.; Kazama, T.; Takeda, Y.; Suzuki, G.; Kawagishi-Kobayashi, M.; Watanabe, M. Expression and developmental function of the 3-ketoacyl-ACP synthase2 gene in Arabidopsis thaliana (2008), Genes Genet. Syst., 83, 143-152.
Organisms: Arabidopsis thaliana
Protein: KAS2 (Q9C9P4)
Natural substrates and products: KAS II catalyzes the elongation of 16:0 fatty acid-[acyl-carrier-protein] to 18:0 fatty acid-[acyl-carrier-protein] in plastids
Function: physiological function (KAS2 is necessary for embryo development)
Localisation: chloroplast
Source tissue: embryo; flower; flower bud; guard cell; inflorescence; KAS2 is expressed in all plant organs, except for roots and hypocotyls; pollen; rosette leaf; silique (high KAS2 expression level, especially in cotyledonary stage embryos); stem
Variants: L337F (the point mutation, mutant fab1-1, causes a partially deficient KAS2 activity); construction of a KAS2 T-DNA insertion mutant, the mutation causes arrest of embryonal development and embryo lethality, phenotype, overview
Subunits: x * 57600, KAS2, sequence calculation
Molecular weight: 57600 Da (x * 57600, KAS2, sequence calculation)
pI: 8.1 (KAS2, sequence calculation)
Cloning: AtKAS2, DNA and amino acid sequence determination and analysis, sequence comparisons, expression pattern, the promoter is active in various tissues, also in the embryo
Names used: 3-ketoacyl-ACP synthase 2; 3-ketoacyl-ACP synthase II; KAS II; KAS2

Sharma, S.; Sharma, S.K.; Surolia, N.; Surolia, A. beta-Ketoacyl-ACP synthase I/II from Plasmodium falciparum (PfFabB/F) - is it B or F? (2009), IUBMB Life, 61, 658-662.
Organisms: Plasmodium falciparum
Protein: gene PffabB/F
Substrates and products: (Z)-hexadec-9-enoyl-[acyl-carrier protein] + malonyl-[acyl-carrier protein] -> (Z)-3-oxooctadeca-11-enoyl-[acyl-carrier protein] + CO2 + [acyl-carrier protein]; PfFabB/F does not elongate C16DELTA9-[acyl-carrier-protein], substrate specificity, overview
Variants: in vitro complementation of the enzyme-deficient Escherichia coli CY244 strain, shows that Plasmodium falciparum FabB/F functions like Escherichia coli FabF as the growth of the mutant cells can be rescued only in the presence of oleic acid
pH optimum: 7.5 (assay at)
Cloning: gene PffabB/Fm, FabB/F is encoded at locus MAL6P1.165, cloning and expression, expression in and complementation of Escherichia coli strain CY244, which is deficient in FabB and FabF, the latter by mutations S220N and G262M
Names used: beta-ketoacyl-acyl carrier protein synthase I/II; FabB/F

Benisty, R.; Cohen, A.Y.; Feldman, A.; Cohen, Z.; Porat, N. Endogenous H2O2 produced by Streptococcus pneumoniae controls FabF activity (2010), Biochim. Biophys. Acta, 1801, 1098-1104.
Organisms: Streptococcus pneumoniae
Inhibitors (-): cerulenin (blocking active site cysteine)
Function: malfunction (endogenous H2O2 (mainly produced by pyruvate oxidase) inhibits FabF activity by specifically oxidizing its active site cysteine-thiol residue)
Cloning: His-tagged protein expressed in Escherichia coli BL21(DE3)
Purification: immobilized metal ion affinity chromatography (Ni2+)
Names used: FabF; FabF elongation condensing enzyme

Borgaro, J.; Chang, A.; MacHutta, C.; Zhang, X.; Tonge, P. Substrate recognition by beta-ketoacyl-ACP synthases (2011), Biochemistry, 50, 10678-10686.
Organisms: Escherichia coli
Substrates and products: malonyl-ACP + lauroyl-ACP -> ?; malonyl-CoA + lauroyl-CoA -> ?; malonyl-phosphopantetheine + lauroyl-CoA -> ?; malonyl-phosphopantetheine-14-mer + lauroyl-CoA -> ?; malonyl-phosphopantetheine-16-mer + lauroyl-CoA -> ?; malonyl-phosphopantetheine-8-mer + lauroyl-CoA -> ?
KM: 0.0061 mM for malonyl-phosphopantetheine-14-mer (wild type protein, donor lauroyl-CoA, 0.075 mM lauroyl-CoA, pH 6.5, 25°C); 0.0062 mM for malonyl-phosphopantetheine-16-mer (wild type protein, donor lauroyl-CoA, 0.075 mM lauroyl-CoA, pH 6.5, 25°C); 0.0082 mM for malonyl-ACP (wild type protein, donor lauroyl-ACP, 0.01 mM lauroyl-ACP, pH 6.5, 25°C); 0.0237 mM for malonyl-phosphopantetheine-8-mer (wild type protein, donor lauroyl-CoA, 0.075 mM lauroyl-CoA, pH 6.5, 25°C); 0.0283 mM for malonyl-CoA (R206G mutant protein, donor lauroyl-CoA, 0.1 mM lauroyl-CoA, pH 6.5, 25°C); 0.0537 mM for lauroyl-CoA (wild type protein, acceptor malonyl-CoA, 0.5 mM malonyl-CoA, pH 6.5, 25°C); 0.51 mM for malonyl-CoA (wild type protein, donor lauroyl-CoA, 0.075 mM lauroyl-CoA, pH 6.5, 25°C); 0.59 mM for malonyl-phosphopantetheine (wild type protein, donor lauroyl-CoA, 0.075 mM lauroyl-CoA, pH 6.5, 25°C)
kcat: 0.018 s-1 for malonyl-phosphopantetheine-8-mer (wild type protein, donor lauroyl-CoA, 0.075 mM lauroyl-CoA, pH 6.5, 25°C); 0.022 s-1 for malonyl-CoA (R206G mutant protein, donor lauroyl-CoA, 0.1 mM lauroyl-CoA, pH 6.5, 25°C); 0.022 s-1 for malonyl-phosphopantetheine-16-mer (wild type protein, donor lauroyl-CoA, 0.075 mM lauroyl-CoA, pH 6.5, 25°C); 0.022 s-1 for malonyl-phosphopantetheine (wild type protein, donor lauroyl-CoA, 0.075 mM lauroyl-CoA, pH 6.5, 25°C); 0.023 s-1 for malonyl-phosphopantetheine-14-mer (wild type protein, donor lauroyl-CoA, 0.075 mM lauroyl-CoA, pH 6.5, 25°C); 0.029 s-1 for malonyl-ACP (wild type protein, donor lauroyl-ACP, 0.01 mM lauroyl-ACP, pH 6.5, 25°C); 0.042 s-1 for malonyl-CoA (wild type protein, donor lauroyl-CoA, 0.075 mM lauroyl-CoA, pH 6.5, 25°C); 0.047 s-1 for lauroyl-CoA (wild type protein, acceptor malonyl-CoA, 0.5 mM malonyl-CoA, pH 6.5, 25°C)
kcat/KM: 0.037 mM-1 s-1 for malonyl-phosphopantetheine (wild type protein, donor lauroyl-CoA, 0.075 mM lauroyl-CoA, pH 6.5, 25°C); 0.083 mM-1 s-1 for malonyl-CoA (wild type protein, donor lauroyl-CoA, 0.075 mM lauroyl-CoA, pH 6.5, 25°C); 0.083 mM-1 s-1 for malonyl-phosphopantetheine-8-mer (wild type protein, donor lauroyl-CoA, 0.075 mM lauroyl-CoA, pH 6.5, 25°C); 0.83 mM-1 s-1 for malonyl-CoA (R206G mutant protein, donor lauroyl-CoA, 0.1 mM lauroyl-CoA, pH 6.5, 25°C); 1 mM-1 s-1 for lauroyl-CoA (wild type protein, acceptor malonyl-CoA, 0.5 mM malonyl-CoA, pH 6.5, 25°C); 3.8 mM-1 s-1 for malonyl-ACP (wild type protein, donor lauroyl-ACP, 0.01 mM lauroyl-ACP, pH 6.5, 25°C); 3.8 mM-1 s-1 for malonyl-phosphopantetheine-16-mer (wild type protein, donor lauroyl-CoA, 0.075 mM lauroyl-CoA, pH 6.5, 25°C); 4.2 mM-1 s-1 for malonyl-phosphopantetheine-14-mer (wild type protein, donor lauroyl-CoA, 0.075 mM lauroyl-CoA, pH 6.5, 25°C)
Variants: R206G (R206 impairs the binding of CoA)
Cloning: His-tagged protein expressed in Escherichia coli pLysS
Purification: immobilized metal ion affinity chromatography (Ni2+)
Names used: beta-ketoacyl-ACP synthase II; FabF